Curated chemical-gene interactions, Comparative Toxicogenomics Database
Organism: Rattus norvegicus

The compound results in decreased expression of mRNA:
- Ccl2, Cxcl1, Cxcl10, Cxcl2, Icam1, Tnf (PMID 15564938)
- Sftpc (PMID 10969314)

The compound results in increased expression of mRNA:
- Cxcl2, Ifng, Il1b, Tnf (PMID 10422944)
- Sftpc (PMID 10969314)

The compound results in increased expression of protein:
- Fos (PMID 7970238)
- Nos2 (PMID 16965849)

The compound metabolite affects the metabolism of:
- Calr (PMID 1504264)

The compound results in decreased expression of protein:
- Icam1 (PMID 15564938)

The compound results in decreased activity of protein:
- Mpo (PMID 15564938)

The compound results in increased phosphorylation of protein:
- Nfkbia (PMID 16965849)

The compound results in increased secretion of protein:
- Pomc (PMID 2846107)

Interactions in context:
- CYP2E1 protein results in increased susceptibility to the compound (PMID 12803597)
- the compound affects the reaction [IL1B protein affects the susceptibility to Phenylephrine] (PMID 11506125)
- the compound affects the reaction [IL1B protein affects the susceptibility to Potassium Chloride] (PMID 11506125)
- the compound inhibits the reaction [IL1B protein results in increased abundance of Cyclic GMP] (PMID 11506125)
- the compound inhibits the reaction [IL1B protein results in increased expression of NOS2 mRNA] (PMID 11506125)
- the compound inhibits the reaction [IL1B protein results in increased expression of NOS2 protein] (PMID 11506125)
- the compound inhibits the reaction [IL1B protein results in increased expression of PTGS2 mRNA] (PMID 11506125)
- Propofol inhibits the reaction [the compound results in increased phosphorylation of NFKBIA protein] (PMID 16965849)
- Propofol inhibits the reaction [the compound results in increased expression of NOS2 protein] (PMID 16965849)

Effects on cell and tissue processes:
- the compound affects calcium-mediated signaling, in Liver, Mitochondria (PMID 2166974)
- the compound inhibits the reaction [Nitroglycerin affects calcium-mediated signaling], in Aorta, Thoracic (PMID 10389777)
- the compound promotes the reaction [Thiopental results in decreased cardiac muscle contraction], in Heart Atria (PMID 8447839)
- the compound results in decreased cardiac muscle contraction, in Muscle Cells (PMID 2410724)
- the compound inhibits the reaction [Mitogens results in increased cell population proliferation], in T-Lymphocytes (PMID 8771374)
- the compound affects cellular respiration, in Liver, Mitochondria (PMID 2166974)
- the compound inhibits the reaction [Dinitrophenols results in increased cellular respiration], in Liver, Mitochondria (PMID 2166974)
- the compound results in decreased electron transport chain, in Liver, Mitochondria (PMID 2166974)
- the compound affects excitatory postsynaptic potential, in Hippocampus, Interneurons (PMID 10934238)
- the compound affects excitatory postsynaptic potential, in Hippocampus (PMID 12536043, 2539171)
- the compound affects excitatory postsynaptic potential, in Dentate Gyrus (PMID 10439774)
- the compound affects excitatory postsynaptic potential, in Cerebral Cortex, Neurons (PMID 15674519)
- the compound affects the reaction [Lamotrigine affects excitatory postsynaptic potential], in Dentate Gyrus (PMID 10439774)
- the compound results in decreased gluconeogenesis, in Liver (PMID 4344008)
- the compound affects glycolytic process, in Liver (PMID 4344008)
- the compound results in increased glycolytic process, in Muscle, Skeletal (PMID 3611435)
- the compound affects inhibitory postsynaptic potential, in Hippocampus, Interneurons (PMID 10934238)
- the compound results in increased leukocyte tethering or rolling, in Mesenteric Veins (PMID 9316965)
- acetoacetic acid inhibits the reaction [the compound results in decreased lipid biosynthetic process], in Liver (PMID 192212)
- the compound results in decreased lipid biosynthetic process, in Liver (PMID 192212)
- Pyruvic Acid inhibits the reaction [the compound results in decreased lipid biosynthetic process], in Liver (PMID 192212)
- [the compound co-treated with Oxygen deficiency] results in increased membrane lipid catabolic process, in Microsomes (PMID 2981490)
- [the compound co-treated with Oxygen deficiency] results in increased membrane lipid catabolic process, in Liver, Microsomes (PMID 6704118)
- the compound results in increased membrane lipid catabolic process, in Liver (PMID 8638846)
- the compound results in increased membrane lipid catabolic process, in Plasma (PMID 8638846)
- the compound results in increased membrane lipid catabolic process, in Liver, Microsomes (PMID 11506127)
- Oxygen deficiency promotes the reaction [the compound results in increased membrane lipid catabolic process], in Liver (PMID 8638846)
- Oxygen deficiency promotes the reaction [the compound results in increased membrane lipid catabolic process], in Plasma (PMID 8638846)
- Phenobarbital promotes the reaction [the compound results in increased membrane lipid catabolic process], in Liver (PMID 8638846)
- Phenobarbital promotes the reaction [the compound results in increased membrane lipid catabolic process], in Plasma (PMID 8638846)
- the compound affects monoatomic ion transport, in Hippocampus (PMID 10439774)
- the compound results in decreased regulation of blood pressure, in Cardiovascular System (PMID 3574682, 8614295)
- the compound results in decreased regulation of blood pressure, in Muscle, Skeletal (PMID 11230718)
- the compound inhibits the reaction [Thiopental results in decreased regulation of heart rate], in Heart (PMID 8447839)
- the compound promotes the reaction [Thiopental results in decreased regulation of heart rate], in Heart (PMID 8447839)
- the compound results in decreased regulation of heart rate, in Heart (PMID 8614295)
- the compound results in decreased regulation of heart rate, in Muscle, Skeletal (PMID 11230718)
- Reserpine inhibits the reaction [the compound inhibits the reaction [Thiopental results in decreased regulation of heart rate]], in Heart (PMID 8447839)
- the compound affects regulation of membrane potential, in Liver, Mitochondria (PMID 2166974)
- the compound affects regulation of membrane potential, in Heart Ventricles (PMID 8614295)
- the compound results in increased response to oxidative stress, in Liver (PMID 16965849)
- Propofol inhibits the reaction [the compound results in increased response to oxidative stress], in Liver (PMID 16965849)
- Cadmium inhibits the reaction [[the compound co-treated with Oxygen deficiency] inhibits the reaction [Serotonin results in increased vasoconstriction]], in Pulmonary Artery (PMID 11736687)
- Calcium deficiency inhibits the reaction [[the compound co-treated with Oxygen deficiency] inhibits the reaction [Serotonin results in increased vasoconstriction]], in Pulmonary Artery (PMID 11736687)
- Calcium deficiency inhibits the reaction [the compound inhibits the reaction [Serotonin results in increased vasoconstriction]], in Pulmonary Artery (PMID 11736687)
- [the compound co-treated with Lipopolysaccharides] results in increased vasoconstriction, in Muscle, Skeletal (PMID 11230718)
- [the compound co-treated with Oxygen deficiency] inhibits the reaction [Serotonin results in increased vasoconstriction], in Pulmonary Artery (PMID 11736687)
- the compound inhibits the reaction [12-deoxyphorbol-13-isobutyrate-20-acetate results in increased vasoconstriction], in Coronary Vessels (PMID 8694307)
- the compound inhibits the reaction [Carbon Monoxide inhibits the reaction [Norepinephrine results in increased vasoconstriction]], in Aorta (PMID 8712451)
- the compound inhibits the reaction [Dinoprost results in increased vasoconstriction], in Aorta (PMID 8001219)
- the compound inhibits the reaction [Nitroglycerin inhibits the reaction [Norepinephrine results in increased vasoconstriction]], in Aorta, Thoracic (PMID 10389777)
- the compound inhibits the reaction [Oleic Acid results in increased vasoconstriction], in Coronary Vessels (PMID 8694307)
- the compound inhibits the reaction [Phenylephrine results in increased vasoconstriction], in Aorta (PMID 8001219)
- the compound inhibits the reaction [Potassium Chloride results in increased vasoconstriction], in Aorta (PMID 8001219)
- the compound inhibits the reaction [Serotonin results in increased vasoconstriction], in Pulmonary Artery (PMID 11736687)
- the compound inhibits the reaction [STA 2 results in increased vasoconstriction], in Aorta (PMID 8001219)
- the compound results in increased vasoconstriction, in Mesenteric Arteries (PMID 9316965)
- [Indomethacin co-treated with the compound] results in increased vasoconstriction, in Aorta, Thoracic (PMID 2751124)
- Verapamil inhibits the reaction [[the compound co-treated with Oxygen deficiency] inhibits the reaction [Serotonin results in increased vasoconstriction]], in Pulmonary Artery (PMID 11736687)
- Verapamil inhibits the reaction [the compound inhibits the reaction [Serotonin results in increased vasoconstriction]], in Pulmonary Artery (PMID 11736687)
- the compound inhibits the reaction [Acetylcholine results in increased vasodilation], in Coronary Vessels (PMID 9024015)
- the compound inhibits the reaction [Calcimycin results in increased vasodilation], in Aorta (PMID 1599087)
- the compound inhibits the reaction [Methacholine Chloride results in increased vasodilation], in Aorta (PMID 1599087)
- the compound inhibits the reaction [Methacholine Chloride results in increased vasodilation], in Aorta, Thoracic (PMID 8624010)
- the compound results in increased vasodilation, in Hippocampus (PMID 9366472)
- the compound results in increased vasodilation, in Cerebral Cortex (PMID 9366472)

Compound: Halothane (MeSH D006221)
